Scopolamine
Danio rerio, Comparative Toxicogenomics Database, MeSH D012601

Scopolamine results in decreased expression of mRNA:
- bdnf, creb1a, egr1, nfe2l2a, npy (PMID 39378928)

Scopolamine results in increased activity of protein:
- ache (PMID 32635149)

Scopolamine results in decreased activity of protein:
- cat (PMID 32635149)

Scopolamine results in decreased expression of protein:
- creb1a (PMID 39378928)

Interactions in context:
- agathisflavone inhibits the reaction [Scopolamine results in increased activity of ACHE protein] (PMID 39378928)
- rhoifolin inhibits the reaction [Scopolamine results in increased activity of ACHE protein] (PMID 32635149, 39378928)
- agathisflavone inhibits the reaction [Scopolamine results in decreased expression of BDNF mRNA] (PMID 39378928)
- rhoifolin inhibits the reaction [Scopolamine results in decreased expression of BDNF mRNA] (PMID 39378928)
- rhoifolin inhibits the reaction [Scopolamine results in decreased activity of CAT protein] (PMID 32635149)
- agathisflavone inhibits the reaction [Scopolamine results in decreased expression of CREB1A mRNA] (PMID 39378928)
- agathisflavone inhibits the reaction [Scopolamine results in decreased expression of CREB1A protein] (PMID 39378928)
- rhoifolin inhibits the reaction [Scopolamine results in decreased expression of CREB1A mRNA] (PMID 39378928)
- rhoifolin inhibits the reaction [Scopolamine results in decreased expression of CREB1A protein] (PMID 39378928)
- agathisflavone inhibits the reaction [Scopolamine results in decreased expression of EGR1 mRNA] (PMID 39378928)
- rhoifolin inhibits the reaction [Scopolamine results in decreased expression of EGR1 mRNA] (PMID 39378928)
- agathisflavone inhibits the reaction [Scopolamine results in decreased expression of NFE2L2A mRNA] (PMID 39378928)
- rhoifolin inhibits the reaction [Scopolamine results in decreased expression of NFE2L2A mRNA] (PMID 39378928)
- agathisflavone inhibits the reaction [Scopolamine results in decreased expression of NPY mRNA] (PMID 39378928)
- rhoifolin inhibits the reaction [Scopolamine results in decreased expression of NPY mRNA] (PMID 39378928)

Effects on cell and tissue processes:
- agathisflavone inhibits the reaction [Scopolamine results in decreased behavior] (PMID 39378928)
- rhoifolin inhibits the reaction [Scopolamine results in decreased behavior] (PMID 39378928)
- Scopolamine results in decreased behavior (PMID 39378928)
- agathisflavone inhibits the reaction [Scopolamine results in increased cellular response to oxidative stress], in Brain (PMID 39378928)
- rhoifolin inhibits the reaction [Scopolamine results in increased cellular response to oxidative stress], in Brain (PMID 39378928)
- Scopolamine results in increased cellular response to oxidative stress, in Brain (PMID 39378928)
- Scopolamine inhibits the reaction [[O,O-diethyl O-3,5,6-trichloro-2-pyridyl phosphate results in increased mechanosensory behavior] which results in increased habituation], in Body Regions (PMID 30954810)
- Scopolamine inhibits the reaction [O,O-diethyl O-3,5,6-trichloro-2-pyridyl phosphate results in increased mechanosensory behavior], in Body Regions (PMID 30954810)
- Scopolamine inhibits the reaction [[O,O-diethyl O-3,5,6-trichloro-2-pyridyl phosphate results in increased mechanosensory behavior] which results in increased startle response], in Body Regions (PMID 30954810)
- Scopolamine inhibits the reaction [Pilocarpine results in increased mechanosensory behavior], in Body Regions (PMID 30954810)
- Scopolamine inhibits the reaction [[Pilocarpine results in increased mechanosensory behavior] which results in increased startle response], in Body Regions (PMID 30954810)
- agathisflavone inhibits the reaction [Scopolamine results in decreased memory] (PMID 39378928)
- rhoifolin inhibits the reaction [Scopolamine results in decreased memory] (PMID 32635149, 39378928)
- Scopolamine results in decreased memory (PMID 32635149, 39378928)
- rhoifolin inhibits the reaction [Scopolamine results in increased negative regulation of catalase activity], in Brain (PMID 32635149)
- Scopolamine results in increased negative regulation of catalase activity, in Brain (PMID 32635149)
- rhoifolin inhibits the reaction [Scopolamine results in increased negative regulation of glutathione peroxidase activity], in Brain (PMID 32635149)
- Scopolamine results in increased negative regulation of glutathione peroxidase activity, in Brain (PMID 32635149)
- rhoifolin inhibits the reaction [Scopolamine results in increased negative regulation of superoxide dismutase activity], in Brain (PMID 32635149)
- Scopolamine results in increased negative regulation of superoxide dismutase activity, in Brain (PMID 32635149)
- agathisflavone inhibits the reaction [Scopolamine results in decreased swimming behavior] (PMID 39378928)
- rhoifolin inhibits the reaction [Scopolamine results in decreased swimming behavior] (PMID 32635149, 39378928)
- Scopolamine results in decreased swimming behavior (PMID 32635149, 39378928)
